GW 1929
organism not stated, Comparative Toxicogenomics Database, MeSH C120099

Interactions in context:
- GW 1929 binds to and results in increased activity of PPARG protein (PMID 15809511, 20032081, 20840543)
- GW 1929 results in increased activity of [RXRA protein binds to PPARG protein] (PMID 11752099)
